An enzyme class
Reactions measured:
- H2O + p-Toluenesulfonyl-Gly-Pro-Arg-7-amino-4-methylcoumarin <-> p-Toluenesulfonyl-Gly-Pro-Arg + 7-Amino-4-methylcoumarin
- H2O + p-Toluenesulfonyl-Gly-Pro-Lys-7-amino-4-methylcoumarin <-> p-Toluenesulfonyl-Gly-Pro-Lys + 7-Amino-4-methylcoumarin
- H2O + Benzyloxycarbonyl-Arg-thiobenzyl ester <-> Benzylthiol + Benzyloxycarbonyl-Arg
- H2O + Benzyloxycarbonyl-Lys-thiobenzyl ester <-> Benzylthiol + Benzyloxycarbonyl-Lys
- H2O + D-Val-Leu-Lys-thiobenzyl ester <-> Benzylthiol + D-Val-Leu-Lys
- H2O + Glu-Gly-Arg-p-nitroanilide <-> 4-Nitroaniline + Glu-Gly-Arg
- H2O + N-Ethoxycarbonyl-D-phenylalanyl-L-prolyl-alpha-azalysine p-nitrophenyl ester <-> p-Nitrophenol + N-Ethoxycarbonyl-D-phenylalanyl-L-prolyl-alpha-azalysine
- H2O + H-D-Ile-Pro-Arg-p-nitroanilide <-> 4-Nitroaniline + H-D-Ile-Pro-Arg
- H2O + Benzyloxycarbonyl-Arg-Arg-7-amino-4-methylcoumarin <-> Benzyloxycarbonyl-Arg-Arg + 7-Amino-4-methylcoumarin
- H2O + N-alpha-Benzoyl-DL-Arg-p-nitroanilide <-> 4-Nitroaniline + N-alpha-Benzoyl-DL-arginine

EC 3.4.21.4, trypsin (SABIO-RK enzyme)
Other names: parenzyme; parenzymol; tryptar; trypure; pseudotrypsin; tryptase; tripcellim; alpha-trypsin; beta-trypsin; cocoonase; sperm receptor hydrolase
Class: Hydrolases > Acting on peptide bonds (peptide hydrolases) > Serine endopeptidases